DTTP biosynthesis in Clostridium perfringens (strain 13 / Type A)

Class: Pyrimidine metabolism

Member: Flavin-dependent thymidylate synthase, gene thyX (CPE2425), UniProt Q8XHQ7, EC 2.1.1.148
  dUMP + (6R)-5,10-methylene-5,6,7,8-tetrahydrofolate + NADPH + H(+) = dTMP + (6S)-5,6,7,8-tetrahydrofolate + NADP(+) [RHEA:29043]
  Cofactors: FAD
  Function: Catalyzes the reductive methylation of 2'-deoxyuridine-5'-monophosphate (dUMP) to 2'-deoxythymidine-5'-monophosphate (dTMP) while utilizing 5,10-methylenetetrahydrofolate (mTHF) as the methyl donor, and NADPH and FADH(2) as the reductant.
  Evidence for the pathway: by sequence model
